Peptidoglycan Biosynthesis

ModelSEED biochemistry holds 58 reactions in this class.

Broader classes: Cell Wall Biosynthesis; Cell Structure Biosynthesis

Pathways whose reactions all fall in this class (10):
- peptidoglycan biosynthesis I (meso-diaminopimelate containing) (13 reactions)
- peptidoglycan biosynthesis II (staphylococci) (21 reactions)
- peptidoglycan biosynthesis III (mycobacteria) (17 reactions)
- peptidoglycan biosynthesis IV (Enterococcus faecium) (20 reactions)
- peptidoglycan biosynthesis V (β-lactam resistance) (21 reactions)
- peptidoglycan cross-bridge biosynthesis I (S. aureus) (3 reactions)
- peptidoglycan cross-bridge biosynthesis II (E. faecium) (2 reactions)
- peptidoglycan maturation (meso-diaminopimelate containing) (12 reactions)
- UDP-N-acetylmuramoyl-pentapeptide biosynthesis I (meso-diaminopimelate containing) (10 reactions)
- UDP-N-acetylmuramoyl-pentapeptide biosynthesis II (lysine-containing) (11 reactions)